Enpp2 (MGI:MGI:1321390)
Organism: Mus musculus
Type: Gene Ontology causal activity model

Annotated activities:
- Enpp2 has dinucleotide phosphatase activity [PMID 10473125]
- Enpp2 acts causally upstream of or within phospholipid metabolic process [PMID 25596343]
- Enpp2 has phosphatidylcholine lysophospholipase A1 activity [PMID 25596343]
- Enpp2 has phosphodiesterase I activity [PMID 10473125]
Other statements:
- Enpp2 (located in plasma membrane) [PMID 10473125]